sirtinol
Rattus norvegicus, Comparative Toxicogenomics Database, MeSH C439060

Sirtinol results in increased expression of mRNA:
- Cyba, Nox4 (PMID 23422569)
- Gh1 (PMID 23292070)

Sirtinol results in increased secretion of protein:
- CXCL8 (PMID 17041012)
- Gh1 (PMID 23292070)

Sirtinol results in increased acetylation of protein:
- Foxo1 (PMID 24889822)

Sirtinol results in decreased activity of protein:
- Sirt1 (PMID 23479127)

Interactions in context:
- sirtinol inhibits the reaction [Resveratrol inhibits the reaction [Hydrogen Peroxide results in increased expression of CASP3 protein modified form]] (PMID 24889822)
- sirtinol promotes the reaction [Hydrogen Peroxide results in increased expression of CASP3 protein modified form] (PMID 24889822)
- sirtinol promotes the reaction [Smoke results in increased secretion of CXCL8 protein] (PMID 17041012)
- sirtinol inhibits the reaction [Resveratrol inhibits the reaction [Hydrogen Peroxide results in increased acetylation of FOXO1 protein]] (PMID 24889822)
- sirtinol promotes the reaction [Hydrogen Peroxide results in increased acetylation of FOXO1 protein] (PMID 24889822)
- sirtinol inhibits the reaction [Resveratrol results in decreased secretion of GH1 protein] (PMID 23292070)
- sirtinol affects the reaction [MIR141 mRNA affects the reaction [1-Methyl-4-phenylpyridinium results in decreased expression of NOS1 protein]] (PMID 33204711)
- sirtinol affects the reaction [MIR141 mRNA affects the reaction [1-Methyl-4-phenylpyridinium results in decreased expression of SNCA protein]] (PMID 33204711)
- sirtinol inhibits the reaction [Resveratrol results in decreased expression of MYC protein] (PMID 24395567)
- sirtinol inhibits the reaction [Resveratrol results in increased expression of NFE2L2 protein] (PMID 24395567)
- Resveratrol inhibits the reaction [sirtinol results in increased expression of NOX4 mRNA] (PMID 23422569)
- sirtinol inhibits the reaction [Resveratrol results in decreased expression of PDK1 protein] (PMID 24395567)
- sirtinol inhibits the reaction [Resveratrol results in increased expression of PPARGC1A protein] (PMID 24395567)
- sirtinol inhibits the reaction [cobaltous chloride results in increased expression of SIRT1 protein] (PMID 22669716)
- sirtinol inhibits the reaction [Resveratrol results in increased expression of and results in increased activity of SIRT1 protein] (PMID 24395567)
- sirtinol inhibits the reaction [Resveratrol inhibits the reaction [Hydrogen Peroxide results in increased expression of SQSTM1 protein]] (PMID 24889822)
- sirtinol promotes the reaction [Hydrogen Peroxide results in increased expression of SQSTM1 protein] (PMID 24889822)
- [sirtinol co-treated with cobaltous chloride] results in increased cleavage of VEGFA protein (PMID 22669716)
- sirtinol inhibits the reaction [cobaltous chloride results in increased secretion of VEGFA protein] (PMID 22669716)

Effects on cell and tissue processes:
- Resveratrol inhibits the reaction [sirtinol results in increased histone H3 acetylation], in Aorta (PMID 23422569)
- sirtinol results in increased histone H3 acetylation, in Aorta (PMID 23422569)
- [sirtinol results in decreased activity of SIRT1 protein] which affects positive regulation of apoptotic process, in Adventitia, Aorta, Thoracic, Cells, Cultured (PMID 23479127)
- sirtinol inhibits the reaction [Resveratrol inhibits the reaction [Hydrogen Peroxide results in decreased positive regulation of autophagosome maturation]], in Myoblasts, Cell Line (PMID 24889822)
- sirtinol promotes the reaction [Hydrogen Peroxide results in decreased positive regulation of autophagosome maturation], in Myoblasts, Cell Line (PMID 24889822)
- sirtinol results in decreased positive regulation of autophagosome maturation, in Myoblasts, Cell Line (PMID 24889822)
- Resveratrol inhibits the reaction [sirtinol inhibits the reaction [Acetylcholine affects vasodilation]], in Aorta (PMID 23422569)
- sirtinol inhibits the reaction [Acetylcholine affects vasodilation], in Aorta (PMID 23422569)
